# 4-hydroxybutyrate---CoA ligase (AMP-forming)
KEGG ortholog K18861
EC: 6.2.1.40

Reactions catalysed
4-Hydroxybutanoic acid + ATP + CoA <=> 4-Hydroxybutyryl-CoA + AMP + Diphosphate (R09279)

Pathways
Carbon fixation pathways in prokaryotes (map00720)
Metabolic pathways (map01100)
Microbial metabolism in diverse environments (map01120)
Carbon metabolism (map01200)

Modules
Dicarboxylate-hydroxybutyrate cycle (M00374)
Hydroxypropionate-hydroxybutylate cycle (M00375)

Functional classification
Enzymes > 6. Ligases > 6.2  Forming carbon-sulfur bonds > 6.2.1  Acid-thiol ligases > 6.2.1.40  4-hydroxybutyrate---CoA ligase (AMP-forming)

Cross-references
COG: COG1541

References
Huber H et al. A dicarboxylate/4-hydroxybutyrate autotrophic carbon assimilation cycle in the hyperthermophilic Archaeum Ignicoccus hospitalis. Proc Natl Acad Sci U S A 105:7851-6 (2008) doi:10.1073/pnas.0801043105
